# Ino2p/Ino4p basic helix-loop-helix heteromeric complex
Organism: Saccharomyces cerevisiae S288C
Source: CYC2008 curated catalogue

Subunits:
INO2
INO4

Method: Two-hybrid,Far Western
References: PMID 7862526